A drug

[Properties]
* Formula: C12H15NO4
* Exact mass: 237.1001
* Mol weight: 237.2518

[Efficacy]
* Antipsychotic

Name of this drug: Cintriamide (USAN)
KEGG drug D02647
Also called: Cintramide (INN)

[Cross-references]
* CAS: 5588-21-6
* PubChem: 17396817
* LigandBox: D02647
* NIKKAJI: J8.014D
